Caption: The phosphoinositide species are shown in purple, the inositides in green. Phosphatidylinositol (PtdIns) is shown with the 3’,4’ and 5’ -hydroxy groups indicated, the suffix indicating the total number. Addition and removal of these phosphate groups at these three positions (by kinases and phosphatases) creates seven further phosphoinositide species. The metabolism of inositol phosphate molecules are shown starting with Ins(1,4,5)P3 (IP3) formation via the hydrolysis of PtdIns(4,5)P2 by phospholipase C (the stimulus) that also produces membrane bound diacylglycerol (DAG). IP3 is broken down into lower inositol phosphates that are eventually recycled to the membrane via interactions with products generated from DAG, such as phosphatidic acid (PA). Arrows indicate phosphorylation, dephosphorylation or hydrolysis
Paper: A computational framework for the investigation of phosphoinositide regulation. Hilaire Yam Fung Cheung, et al. PLoS Comput Biol. 2025 Sep;21(9). PMC12510658, F1
Pathway figure: Simplified depiction of the phosphoinositide and inositol pathways
